WNT (WiNgless-Type)
Signalling relations curated in SPIKE. Organism: Homo sapiens.
The WNT gene family consists of structurally related genes which encode secreted signaling proteins. These proteins have been implicated in oncogenesis and in several developmental processes, including regulation of cell fate and patterning during embryogenesis

- Family with members: WNT9B, WNT1, WNT2, WNT2B, WNT3, WNT9A, WNT6, WNT10A, WNT7A, WNT7B, WNT10B, WNT8A, WNT8B, WNT3A, WNT16, WNT5B, Noncanonical WNTs, WNT5A
- Upstream: PORCN activates (+) WNT. Extracted automatically from Kegg XML filespath:hsa04310 [Grzeschik 2007, PMID 17546031] [Clements 2009, PMID 19681149]
- Upstream: SFRPs inhibits (-) WNT. Extracted automatically from Kegg XML filespath:hsa04310 [Suzuki 2005, PMID 15828241] [Hall 2006, PMID 17160558]
- Upstream: CER1 inhibits (-) WNT. Extracted automatically from Kegg XML filespath:hsa04310 [Kawano 2003, PMID 12775774]
- Upstream: WIF1 inhibits (-) WNT. Extracted automatically from Kegg XML filespath:hsa04310 [Rubin 2010, PMID 20197388] [Schaniel 2011, PMID 21652676]
- Downstream: WNT activates (+) Frizzled. Extracted automatically from Kegg XML filespath:hsa04310 [Komiya 2008, PMID 19279717]
- Downstream: WNT activates (+) FZ-LRP5/6 by physical interaction, acting on LRP5/6 [Schweizer 2003, PMID 12729465] [Kikuchi 2007, PMID 17188462]